Biotransformation rule bt0401: Hydroquinolin-4-one derivative -> Quinolin-3,4-diol derivative (EAWAG-BBD)

Aerobic Likelihood: Neutral
EAWAG-BBD Reaction(s):
- 1H-4-Oxoquinaldine (Cc1cc(=O)c2ccccc2[nH]1) + H+ + NAD(P)H + O2 => 2-Methylquinoline-3,4-diol (Cc1[nH]c2ccccc2c(=O)c1O) + NAD(P)+ + H2O; catalysed by 1H-4-oxoquinaldine 3-monooxygenase (EC 1.14.13.-); reference: Hund HK, de Beyer A, Lingens F. Biol Chem Hoppe Seyler (1990) 371(10): 1005-8.
Enzymes whose known reactions match this rule in silico (enviLink): 1H-4-oxoquinaldine 3-monooxygenase (EC 1.14.13.-); 2-heptyl-3-hydroxy-4(1H)-quinolone synthase (EC 1.14.13.182).